Reaction: perillate + NADPH = NADP(+) + decanal + H2O
Not balanced or not checked.
Compounds:
- perillate (MNXM2414; chebi:62641), C10H13O2, charge -1, SMILES C=C(C)C1CC=C(C(=O)[O-])CC1
- NADPH (MNXM738702; chebi:57783), C21H26N7O17P3, charge -4, SMILES NC(=O)C1=CN([C@@H]2O[C@H](COP(=O)([O-])OP(=O)([O-])OC[C@H]3O[C@@H](N4C=NC5=C4N=CN=C5N)[C@H](OP(=O)([O-])[O-])[C@@H]3O)[C@@H](O)[C@H]2O)C=CC1
- NADP(+) (MNXM5; chebi:58349), C21H25N7O17P3, charge -3, SMILES NC(=O)C1=CC=C[N+]([C@@H]2O[C@H](COP(=O)([O-])OP(=O)([O-])OC[C@H]3O[C@@H](N4C=NC5=C4N=CN=C5N)[C@H](OP(=O)([O-])[O-])[C@@H]3O)[C@@H](O)[C@H]2O)=C1
- decanal (MNXM7260; chebi:31457), C10H20O, charge 0, SMILES CCCCCCCCCC=O
- H2O (WATER; mnx:WATER), H2O, charge 0, SMILES [H]O[H]

The same reaction in each source database:
- ModelSEED: H2O + NADP + Decanal = NADPH + 8 H+ + Perillic acid

Names: aldehyde dehydrogenase [NAD(P)+]; ALDEHYDE-DEHYDROGENASE-NADORNOP+-RXN.c.metaexp.CPD-12443_CPD-8490_NADP_NADPH; ALDH; aldehyde:NAD(P)+ oxidoreductase; aldehyde dehydrogenase [NAD(P)(+)]
EC numbers: 1.2.1.5 (aldehyde dehydrogenase [NAD(P)(+)])
Source identifiers: ModelSEED rxn36434
MetaNetX MNXR181751
